Organism: Homo sapiens

Complexes listed under this subunit:
1. [this subunit] x4 [PDB; PDB:1qzu]

Subunit: PPCDC